Complex: CASP8-FADD-MALT1-BCL10 complex
Species: Homo sapiens
Database: CORUM
Description: The adapter protein FADD associated with caspase-8 and Bcl10-MALT1 at an earlier time (5 min) but disappeared before the recruitment of IKK to form the holocomplex.
Functions: regulation of canonical NF-kappaB signal transduction
Cell line: Jurkat A3 or I9.2 cells
Purification: coimmunoprecipitation
Reference: PMID 15746428

Subunits (4):
- BCL10 (BCL10 immune signaling adaptor): B-cell lymphoma/leukemia 10
- CASP8 (caspase 8): Caspase-8
- FADD (Fas associated via death domain): FAS-associated death domain protein
- MALT1 (MALT1 paracaspase): Mucosa-associated lymphoid tissue lymphoma translocation protein 1
